Type: protein
Organism: Homo sapiens

Curated causal relations that act on it:
1. RNF180 (E3 ubiquitin-protein ligase RNF180) destabilizes [this protein] by ubiquitination.
  Evidence (PMID 18363970; Rattus norvegicus): Rinescan directly interact with [this protein]. the ubiquitination of endogenous [this protein] was enhanced by Myc-Rines in rat neural stem cellline MNS70 cells. Rines-induced degradation of [this protein]

Regulated entity: ZIC2
Identifier: O95409
Protein name: Zinc finger protein ZIC 2